NrdR regulon
Herpetosiphon aurantiacus ATCC 23779, RegPrecise 3

Biological process: Deoxyribonucleotide biosynthesis
Effector: Deoxyribonucleotides
Regulator family: NrdR
Regulator locus tag: Haur_1584
Regulog: NrdR - Chloroflexia
Regulator type: Transcription factor
Regulation mode: repressor
Size: 1 genes in 1 operons
Method: comparative genomics reconstruction; positions are relative to the first gene's start codon

Regulated operons:
Operon nrdJ
  Site: ATACTATATATTGGAT at -326 (score 4.8)
  nrdJ (Haur_4766): Ribonucleotide reductase of class II (coenzyme B12-dependent) (EC 1.17.4.1)
